Automatic matches of the figure's words to Homo sapiens gene names (unchecked): TRPC6, CAMK2G, CALM1, CALM2, CALM3, KRIT1, CAMKMT, IQGAP1

Caption: Schematic illustrating mechanism of endothelial cell calcium signaling during TEM. The endothelial cell calcium signaling pathway is activated by homophilic PECAM–PECAM interactions. This leads to activation of TRPC6 and an influx of calcium. The CHD helps enrich IQGAP1 at the junction, allowing CaM bound to the IQ domain to be locally concentrated for the calcium influx. The local influx of calcium allows CaM to then activate CaMKIIδ. CaMKIIδ subsequently mediates targeted delivery of the LBRC to facilitate TEM. Note that CaMKII is shown as a monomer for clarity.
Paper: Spatiotemporal restriction of endothelial cell calcium signaling is required during leukocyte transmigration. Prarthana J. Dalal, et al. J Exp Med. 2021 Jan 4;218(1):e20192378. PMC7953625, F9
Pathway figure: Spatiotemporal restriction of endothelial cell calcium signaling is required during leukocyte transmigration
